EC 2.3.1.16: acetyl-CoA C-acyltransferase (BRENDA) (part 3 of 4)
Reaction: acyl-CoA + acetyl-CoA = CoA + 3-oxoacyl-CoA

Source tissue:
- highly expressed in most tissues except embryo; Triticum aestivum [Chen 2020]
- achene; Helianthus annuus [Oeljeklaus 2002]
- adrenal gland; Homo sapiens [Kiema 2014]
- brain; Rattus norvegicus [Middleton 1975]
- brain (very low expression); Mus musculus [Chevillard 2004]
- brain (very low expression of thiolase B); Mus musculus [Chevillard 2004]
- brown adipose tissue (di-(2-ethylhexyl)phthalate-inducible acetyl-CoA hydrolase activity); Rattus norvegicus [Yamashita 2006]
- cardiac muscle fiber; Homo sapiens, Mus musculus [Choi 2019]
- CHO-K1 cell; Cricetulus griseus [Ito 2005]
- cotyledon; Glycine max, Helianthus annuus [Kim 2003, Schiedel 2004]
- culture condition:acetate-grown cell; Escherichia coli [O'Brien 1977]
- culture condition:aerobically-grown cell; Pseudomonas fragi [Sato 1992]
- culture condition:long-chain fatty acid-grown cell; Escherichia coli [Binstock 1981]
- culture condition:oleate-grown cell; Escherichia coli [O'Brien 1977]
- HAP-1 cell; Homo sapiens [Choi 2019]
- heart; Sus scrofa, Rattus norvegicus, Bos taurus, Homo sapiens [Sumegi 1984, Middleton 1975, Schulz 1981, Olowe 1980, Wrensford 1991, Fragasso 2007, Kiema 2014]
- heart (di-(2-ethylhexyl)phthalate-inducible acetyl-CoA hydrolase activity); Rattus norvegicus [Yamashita 2006]
- heart (muscle); Sus scrofa [Staack 1978]
- INS-1 cell; Rattus norvegicus [Green 2010]
- intestine (di-(2-ethylhexyl)phthalate-inducible acetyl-CoA hydrolase activity); Rattus norvegicus [Yamashita 2006]
- intestine (thiolasae A is mainly expressed in liver and intestine); Mus musculus [Chevillard 2004]
- intestine (weak expression of thiolase B); Mus musculus [Chevillard 2004]
- kidney; Rattus norvegicus, Homo sapiens [Middleton 1975, Kiema 2014]
- kidney (di-(2-ethylhexyl)phthalate-inducible acetyl-CoA hydrolase activity); Rattus norvegicus [Yamashita 2006]
- kidney (weak expression of thiolase B); Mus musculus [Chevillard 2004]
- liver; Homo sapiens, Rattus norvegicus, Sus scrofa, Bos taurus, Mus musculus [Middleton 1994, Seedorf 1994, Miyazawa 1980, Miyazawa 1981, Uchida 1992, Middleton 1975, Li 1988, Carpenter 1992, Wrensford 1991, Krahling 1981, Antonenkov 1999, Latruffe 1999, Zeng 2004, Qin 2009, Takahashi 2009, Mizutani 2009, Kiema 2014]
- liver (di-(2-ethylhexyl)phthalate-inducible acetyl-CoA hydrolase activity); Rattus norvegicus [Yamashita 2006]
- liver (thiolasae A is mainly expressed in liver and intestine); Mus musculus [Chevillard 2004]
- liver (thiolase B exhibits hepatic expression); Mus musculus [Chevillard 2004]
- malpighian tubule during last larval instar; Spodoptera littoralis [Takeuchi 2004]
- midgut; Spodoptera littoralis [Takeuchi 2004]
- muscle (very low expression); Mus musculus [Chevillard 2004]
- muscle (very low expression of thiolase B); Mus musculus [Chevillard 2004]
- seed (cotyledons); Cucumis sativus [Frevert 1980]
- seedling; Arabidopsis thaliana [Germain 2001]
- semen; Ovis aries [Middleton 1975]
- SK32 cell (Pex5pM mutant CHO cells); Cricetulus griseus [Ito 2005]
- white adipose tissue (weak expression of thiolase B); Mus musculus [Chevillard 2004]

Post-translational modification:
- proteolytic modification (maturation of the enzyme involves temperature-dependent cleavage by wild-type Pex5p, regulation, overview, the precursor form of thiolase is only partially processed to the mature form in a temperature-sensitive manner in the Pex5pM mutant); Cricetulus griseus [Ito 2005]
- proteolytic modification (processing of the peroxisomal precursor protein); Arabidopsis thaliana [Sundaramoorthy 2006]
- side-chain modification (deletion of the first 35 N-terminal residues including the conserved cysteine from the cDNA of enzyme, both recombinant enzyme have comparable activity in Escherichia coli, the N-terminal targeting sequenze is not essential for proper folding and function of the enzyme); Brassica napus [Olesen 1997]

Variants:
- T-DNA insertion, using Agrobacterium tumefaciens-mediated random mutagenesis, between the genes encoding a class 4 alcohol dehydrogenase and the 3-ketoacyl-CoA thiolase in Leptosphaeria maculans causes increased gene expression and production of the functional enzyme leading to reduced pathogenicity of the mutant fungus on Brassica napus plant cotyledons, overview; Leptosphaeria maculans [Elliott 2006]
- functional expression in Sacchaormyces cerevisiae confers its elongase activity on C18DELTA6 polyunsaturated fatty acid; Lobosphaera incisa [Iskandarov 2009]
- C382A (site-directed mutagenesis); Homo sapiens [Kiema 2014]
- C92A (site-directed mutagenesis); Homo sapiens [Kiema 2014]
- G432R (identification, and DNA and amino acid sequence determination, of a truncated isozyme Pex5p mutant in SK32 CHO cells, which show retarded maturation of 3-ketoacyl-CoA thiolase and acyl-CoA oxidase, and a mislocation of catalase to the cytosol, the precursor form of thiolase is only partially processed to the mature form in a temperature-sensitive manner in the Pex5pM mutant, overview); Cricetulus griseus [Ito 2005]
- H352A (3.3fold increase in KM-value for acetoacetyl-CoA compared to wild-type value, Vmax is decreased 1154 times); Rattus norvegicus [Zeng 2004]
- H352E (2.7fold increase in KM-value for acetoacetyl-CoA compared to wild-type value, Vmax is decreased 1250 times); Rattus norvegicus [Zeng 2004]
- H352K (3.7fold increase in KM-value for acetoacetyl-CoA compared to wild-type value, Vmax is decreased 526 times); Rattus norvegicus [Zeng 2004]
- H352Y (3.1fold increase in KM-value for acetoacetyl-CoA compared to wild-type value, Vmax is decreased 429 times); Rattus norvegicus [Zeng 2004]

Subunits:
- crystal structure analysis, secondary structure, the enzyme shows a combination of two similar alpha/beta domains capped with a loop domain, comparison to the structure of the enzyme from Saccharomyces cerevisiae, overview; Arabidopsis thaliana [Sundaramoorthy 2006]
- enzyme interacts with the multifunctional protein that is responsible for the preceding two steps in beta-oxidation, which would allow a route for substrate channeling; Arabidopsis thaliana, Helianthus annuus [Pye 2010]
- multifunctional enzyme is composed of 2 subunits: alpha and beta, alpha subunit exhibits 3-hydroxyacyl-CoA dehydrogenase and 2-enoyl-CoA hydratase activity, beta-subunit exhibits 3-oxoacyl-CoA thiolase activity, primary structure of genes for alpha and beta subunit; Pseudomonas fragi [Sato 1992]
- the high sequence similarity between the tetrameric and dimeric thiolases suggests that the tetrameric thiolases are assemble as a dimer of two thiolase dimers; Saccharomyces cerevisiae [Mathieu 1997]
- x * 50000, SDS-PAGE; Helianthus annuus [Schiedel 2004]
- dimer; Saccharomyces cerevisiae [Mathieu 1994, Mathieu 1997]
- dimer (2 * 40000, peroxisomal enzyme, SDS-PAGE); Rattus norvegicus [Miyazawa 1981]
- dimer (2 * 41000, SDS-PAGE, thiolase B dimer dissociates into monomer with low activity during cold inactivation, thiolase A maintains its dimeric structure); Rattus norvegicus [Antonenkov 1999]
- dimer (2 * 41000, mitochondrial enzyme, SDS-PAGE); Rattus norvegicus [Miyazawa 1981]
- dimer (2 * 42000, and monomer, calculated from sequence); Escherichia coli [Sah-Teli 2020]
- dimer (2 * 43000, SDS-PAGE); Candida tropicalis [Kurihara 1989]
- dimer (2 * 45000, SDS-PAGE); Saccharomyces cerevisiae, Cucumis sativus, Helianthus annuus [Erdmann 1994, Frevert 1980, Oeljeklaus 2002]
- dimer (2 * 47000, recombinant detagged enzyme, SDS-PAGE); Arabidopsis thaliana [Sundaramoorthy 2006]
- homotetramer (thiolases share a structurally conserved thiolase core domain composed of topologically similar N-terminal and C-terminal subdomains and a more variable loop domain with structural features involved in the tetramerization and substrate specificity); Homo sapiens [Kiema 2014]
- monomer (1 * 42000, and dimer, calculated from sequence); Escherichia coli [Sah-Teli 2020]
- octamer (alpha4beta4, 4 * 79000 + 4 * 51000, SDS-PAGE); Rattus norvegicus [Uchida 1992]
- tetramer (2 * 73000 + 2 * 42000, multienzyme complex: EC 4.2.1.17, EC 1.1.1.35, EC 5.3.3.3, EC 5.1.2.3, EC 2.3.1.16, SDS-PAGE); Pseudomonas fragi [Imamura 1990]
- tetramer (2 * 78000 + 2 * 42000, multienzyme complex: EC 4.2.1.17, EC 1.1.1.35, EC 5.3.3.3, EC 5.1.2.3, EC 2.3.1.16, activity of EC 2.3.1.16 resides in the 42000 Da subunit, SDS-PAGE); Escherichia coli [Pawar 1981]
- tetramer (4 * 45500, SDS-PAGE); Thermus thermophilus [Pantazaki 2005]
- tetramer (4 * 46000, SDS-PAGE); Sus scrofa, Cupriavidus necator [Schulz 1981, Staack 1978, Haywood 1988]
- tetramer (mitochondrial enzyme, 4 * 41000); Rattus norvegicus [Miyazawa 1981]

Molecular weight:
- 100000 Da (recombinant detagged enzyme, gel filtration); Arabidopsis thaliana [Sundaramoorthy 2006]
- 154000 Da (mitochondrial enzyme, sedimentation equilibrium); Rattus norvegicus [Miyazawa 1981]
- 168000 Da (gel filtration, sucrose density gradient centrifugation); Cupriavidus necator [Haywood 1988]
- 182000 Da (gel filtration); Thermus thermophilus [Pantazaki 2005]
- 200000 Da (gel filtration); Sus scrofa [Schulz 1981, Staack 1978]
- 240000 Da (multienzyme complex: EC 4.2.1.17, EC 1.1.1.35, EC 5.3.3.3, EC 5.1.2.3, EC 2.3.1.16, gel filtration); Pseudomonas fragi [Imamura 1990]
- 260000 Da (multienzyme complex: EC 4.2.1.17, EC 1.1.1.35, EC 5.3.3.3, EC 5.1.2.3, EC 2.3.1.16, activity of EC 2.3.1.16 resides in the 42000 Da subunit of the tetramer, SDS-PAGE); Escherichia coli [Pawar 1981]
- 270000 Da (multienzyme complex: enoyl-CoA hydratase, L-3-hydroxyacyl-CoA dehydrogenase, 3-ketoacyl-CoA thiolase, 3-hydroxyacyl-CoA epimerase and DELTA3-cis-DELTA-trans-enoyl-CoA isomerase, PAGE); Escherichia coli [Binstock 1981]
- 40000 Da (2 * 40000, peroxisomal enzyme, SDS-PAGE); Rattus norvegicus [Miyazawa 1981]
- 41000 Da (2 * 41000, SDS-PAGE, thiolase B dimer dissociates into monomer with low activity during cold inactivation, thiolase A maintains its dimeric structure); Rattus norvegicus [Antonenkov 1999]
- 41000 Da (2 * 41000, mitochondrial enzyme, SDS-PAGE); Rattus norvegicus [Miyazawa 1981]
- 41000 Da (mitochondrial enzyme, 4 * 41000); Rattus norvegicus [Miyazawa 1981]
- 42000 Da (2 * 73000 + 2 * 42000, multienzyme complex: EC 4.2.1.17, EC 1.1.1.35, EC 5.3.3.3, EC 5.1.2.3, EC 2.3.1.16, SDS-PAGE); Pseudomonas fragi [Imamura 1990]
- 42000 Da (2 * 78000 + 2 * 42000, multienzyme complex: EC 4.2.1.17, EC 1.1.1.35, EC 5.3.3.3, EC 5.1.2.3, EC 2.3.1.16, activity of EC 2.3.1.16 resides in the 42000 Da subunit, SDS-PAGE); Escherichia coli [Pawar 1981]
- 43000 Da (2 * 43000, SDS-PAGE); Candida tropicalis [Kurihara 1989]
- 45000 Da (2 * 45000, SDS-PAGE); Saccharomyces cerevisiae, Cucumis sativus, Helianthus annuus [Erdmann 1994, Frevert 1980, Oeljeklaus 2002]
- 45500 Da (4 * 45500, SDS-PAGE); Thermus thermophilus [Pantazaki 2005]
- 46000 Da (4 * 46000, SDS-PAGE); Sus scrofa, Cupriavidus necator [Schulz 1981, Staack 1978, Haywood 1988]
- 460000 Da (gel filtration); Rattus norvegicus [Uchida 1992]
- 460000 Da (multifunctional enzyme: 2-enoyl-CoA hydratase, 3-ketoacyl-CoA thiolase, 3-hydroxyacyl-CoA dehydrogenase, gel filtration); Rattus norvegicus [Uchida 1992]
- 47000 Da (2 * 47000, recombinant detagged enzyme, SDS-PAGE); Arabidopsis thaliana [Sundaramoorthy 2006]
- 50000 Da (x * 50000, SDS-PAGE); Helianthus annuus [Schiedel 2004]
- 51000 Da (alpha4beta4, 4 * 79000 + 4 * 51000, SDS-PAGE); Rattus norvegicus [Uchida 1992]
- 73000 Da (2 * 73000 + 2 * 42000, multienzyme complex: EC 4.2.1.17, EC 1.1.1.35, EC 5.3.3.3, EC 5.1.2.3, EC 2.3.1.16, SDS-PAGE); Pseudomonas fragi [Imamura 1990]
- 75000 Da (gel filtration); Helianthus annuus [Oeljeklaus 2002]
- 75000 Da (static light scattering); Escherichia coli [Sah-Teli 2020]
- 78000 Da (2 * 78000 + 2 * 42000, multienzyme complex: EC 4.2.1.17, EC 1.1.1.35, EC 5.3.3.3, EC 5.1.2.3, EC 2.3.1.16, activity of EC 2.3.1.16 resides in the 42000 Da subunit, SDS-PAGE); Escherichia coli [Pawar 1981]
- 79000 Da (alpha4beta4, 4 * 79000 + 4 * 51000, SDS-PAGE); Rattus norvegicus [Uchida 1992]
- 85000 Da (thiolase A and B, gel filtration); Rattus norvegicus [Antonenkov 1999]
- 86000 Da (gel filtration); Saccharomyces cerevisiae [Erdmann 1994]
- 89000 Da (peroxisomal enzyme, sedimentation equilibrium); Rattus norvegicus [Miyazawa 1981]
- 90000 Da (gel filtration, rate zonal centrifugation); Cucumis sativus [Frevert 1980]
- 98000 Da (gel filtration); Candida tropicalis [Kurihara 1989]

pH optimum:
- higher activity in phosphate than in Tris buffer; Rattus norvegicus [Krahling 1981]
- pI: 4.9; Pseudomonas fragi [Imamura 1990]
- pI: 6.4; Cupriavidus necator [Haywood 1988]
- thiolase A pI: 8.45, thiolase B pI: 8.7; Rattus norvegicus [Antonenkov 1999]
- 7.4 (assay at); Rattus norvegicus [Yamashita 2006]
- 7.5-9; Triticum aestivum [Chen 2020]
- 7.6; Sus scrofa [Schulz 1981]
- 8; Cucumis sativus [Frevert 1980]
- 8 (assay at); Pseudomonas sp. [Teufel 2010]
- 8 (for both reaction directions); Thermus thermophilus [Pantazaki 2005]
- 8 (thiolase reaction); Homo sapiens [Kiema 2014]
- 8.5 (pI: 8.0); Helianthus annuus [Oeljeklaus 2002]

pH range:
- 7-8 (pH 7.0: no significant activity below, pH 8.0: maximum activity); Cucumis sativus [Frevert 1980]
- 7.5-9.5 (pH 7.5 and 9.5: 50% maximum activity, pH 6.5: no activity); Helianthus annuus [Oeljeklaus 2002]
- 7.6-8.3 (pH 7.6: maximum activity, pH 8.3: about 75% of maximum activity); Sus scrofa [Schulz 1981]

Temperature optimum:
- 25 °C (assay at); Homo sapiens [Kiema 2014]
- 30 °C (assay at); Pseudomonas sp. [Teufel 2010]
- 65 °C (for both reaction directions); Thermus thermophilus [Pantazaki 2005]

pI:
- 8.02; Spodoptera littoralis [Takeuchi 2004]

pH stability:
- 6.6 (multienzyme complex, -76°C, 25% glycerol v/v, stable for months); Escherichia coli [Binstock 1981]
- 8.1 (25°C, 25% glycerol v/v, stable for days); Sus scrofa [Schulz 1981]
- 9 (activity destroyed after 3 days); Cucumis sativus [Frevert 1980]

Thermal stability:
- enzyme exhibits reversible cold-lability: loss of acitvity at 4°C in the presence of NaCl, half-maximal inactivation in ice in 4 min; Rattus norvegicus [Miyazawa 1981]
- enzyme is heat-labile; Caulobacter vibrioides [O'Connell 1990]
- thiolase B exhibits cold-lability: loss of acitvity is more pronounced at 4°C than at 30°C, in the presence of KCl, thiolase A is stable under the same conditions, thiolase A exhibits higher stabiliy than thiolase B at 46°C, lability of the thiolase B might be compensated for by the formation of a more stable multienzyme complex; Rattus norvegicus [Antonenkov 1999]
- 100 °C (15 min, purified enzyme, loss of 23% of activity); Thermus thermophilus [Pantazaki 2005]
- 25 °C (pH 8.1, 25% glycerol v/v, stable for days); Sus scrofa [Schulz 1981]
- 45 °C (melting temperature, isolated beta-subunit); Escherichia coli [Sah-Teli 2020]
- 51 °C (melting temperature, heterotetrameric alpha2beta2 complex); Escherichia coli [Sah-Teli 2020]
- 65 °C (15 min, purified enzyme, completely stable); Thermus thermophilus [Pantazaki 2005]

Stability:
- glycerol or 2-mercaptoethanol stabilizes; Sus scrofa [Schulz 1981]
- inactivation at Tris-HCl concentration; Escherichia coli, Sus scrofa [Binstock 1981, Schulz 1981]

Storage:
- -20°C, 50% glycerol, stable; Saccharomyces cerevisiae [Erdmann 1994]
- -20°C, glycerol, several weeks; Bos taurus [Middleton 1975]
- -76°C, 0.2 M potassium phosphate, pH 6.6, 25% v/v glycerol, 10 mM 2-mercaptoethanol, stable for months; Escherichia coli [Binstock 1981]
- -80°C, wild-type and mutant enzymes H352E, H352A, H352K and H352Y, stable for at least 3 months; Rattus norvegicus [Zeng 2004]
- 25°C, 0.75 M Tris-HCl, pH 8.1, 25% v/v glycerol, 10 mM 2-mercaptoethanol, stable for days; Sus scrofa [Schulz 1981]
- frequent freeze and thaw results in a gradual loss of activity; Saccharomyces cerevisiae [Erdmann 1994]
- in the absence of both cystamine and cysteamine isoform KAT2 spontaneously inactivates with a half-life; Arabidopsis thaliana [Pye 2010]
- of 2.6 h; Arabidopsis thaliana [Pye 2010]

Crystal structure:
- modeling of the heterotetrameric alpha2beta2 complex; Escherichia coli [Sah-Teli 2020]
- purified recombinant enzyme, hanging drop vapour diffusion method, 0.002 ml of protein solution is mixed with 0.002 ml reservoir solution containing 0.1 M TrisHCl, pH 8.5, 300 mM MgCl2, and 25% w/v polyethylene glycol 4000, X-ray diffraction structure determination and analysis at 2.1-2.4 A resolution; Arabidopsis thaliana [Sundaramoorthy 2006]
- purified recombinant wild-type and mutant enzymes in apoform and in complex with CoA, hanging drop vapour diffusion method, mixing of 0.002 ml of 4.4 mg/ml protein in 25 mM Tris-HCl pH 8.0, 1 mM DTT, with 0.002 ml of reservoir solution containing 100 mM MES, pH 6.6, or MOPS, pH 7.2, and 14-15% PEG MME 5000, equilibration against 1 ml of reservoir solution, 22°C, method optimization, X-ray diffraction structure determination and analysis at 2.0-3.3 A resolution, modeling; Homo sapiens [Kiema 2014]
- to 1.5 A resolution. The dimeric structure exhibits a typical thiolase-like fold. Dimer formation and active site conformation appear in an open, active, reduced state; Arabidopsis thaliana [Pye 2010]
- to 1.8 A resolution. The dimeric structure exhibits a typical thiolase-like fold. Dimer formation and active site conformation appear in an open, active, reduced state; Helianthus annuus [Pye 2010]

Cloning:
- 3-ketoacyl-CoA thiolase A and B; Mus musculus [Chevillard 2004]
- DNA and amino acid sequence determination, expression analysis; Leptosphaeria maculans [Elliott 2006]
- expression in Eescherichia coli; Helianthus annuus [Schiedel 2004]
- expression in Escherichia coli; Rattus norvegicus, Pseudomonas fragi, Glycine max [Seedorf 1994, Sato 1992, Kim 2003]
- expression in Escherichia coli of a full-length and truncated version; Brassica napus [Olesen 1997]
- expression in Saccharomyces cerevisiae; Candida tropicalis [Kanayama 1998]
- expression of a His-tagged truncated enzyme lacking the N-terminal peroxisomal targeting sequence of 34 amino acid residues in Escherichia coli strain BL21(DE3); Arabidopsis thaliana [Sundaramoorthy 2006]
- expression of KAT gene on chromosome 2 mutant lacking the putative N-terminal peroxisomal targeting sequence in Escherichia coli; Arabidopsis thaliana [Germain 2001]
- gene ACAA2, recombinant expression of His-tagged wild-type and mutant enzymes in Escherichia coli strain BL21(DE3); Homo sapiens [Kiema 2014]
- His-tagged wild-type and His352 mutant proteins overexpressed in Escherichia coli; Rattus norvegicus [Zeng 2004]
- recombinant expression of tagged enzyme; Pseudomonas sp. [Teufel 2010]

Purification:
- general method for separation, quantitation and partial purification; Bos taurus, Ovis aries [Middleton 1975]
- multienzyme complex contains enoyl-CoA hydratase, L-3-hydroxyacyl-CoA dehydrogenase, 3-ketoacyl-CoA thiolase, 3-hydroxyacyl-CoA epimerase and DELTA3-cis-DELTA-trans-enoyl-CoA isomerase; Escherichia coli [Binstock 1981]
- multienzyme complex: 3-hydroxyacyl-coenzyme A epimerase, cis-DELTA3-trans-DELTA2-enoyl-CoA isomerase, enoyl-CoA hydratase, L-3-hydroxyacyl-CoA thiolase; Escherichia coli [Pramanik 1979]
- multienzyme complex: EC 4.2.1.17, EC 1.1.1.35, EC 5.3.3.3, EC 5.1.2.3, EC 2.3.1.16; Escherichia coli, Pseudomonas fragi [Pawar 1981, Imamura 1990]
- native enzyme 27.2fold from liver mitochondria preparation by 5 steps of ion exchange and hydrophobic interaction chromatography; Rattus norvegicus [Yamashita 2006]
- native enzyme 386.4fold to homogeneity by anion exchange, hydrophobic interaction, and hydroxylapatite chromatography, and gel filtration; Thermus thermophilus [Pantazaki 2005]
- recombinant enzyme of KAT gene on chromosome 2 mutant; Arabidopsis thaliana [Germain 2001]
- recombinant His-tagged truncated enzyme lacking the N-terminal peroxisomal targeting sequence of 34 amino acid residues from Escherichia coli strain BL21(DE3) by nickel affinity chromatography and dialysis, His-tag removal by thrombin, to homogeneity; Arabidopsis thaliana [Sundaramoorthy 2006]
- recombinant His-tagged wild-type and mutant enzymes from Escherichia coli strain BL21(DE3) by nickel affinity chromatography, cation exchange chromatography, ultrafiltration, and gel filtration, tag cleavage by thrombin; Homo sapiens [Kiema 2014]
- recombinant tagged enzyme by affinity chromatography; Pseudomonas sp. [Teufel 2010]
- single enzyme, no part of multienzyme complex of beta-oxidation cycle; Caulobacter vibrioides [O'Connell 1990]
- thiolase A and B; Rattus norvegicus [Antonenkov 1999]
- trifunctional enzyme: 2-enoyl-CoA hydratase/3-hydroxyacyl-CoA dehydrogenase/3-oxoacyl-CoA thiolase; Homo sapiens [Middleton 1994]

References:
[Pramanik 1979] Pramanik, A.; Pawar, S.; Antonian, E.; Schulz, H. Five different enzymatic activities are associated with the multienzyme complex of fatty acid oxidation from Escherichia coli (1979), J. Bacteriol., 137, 469-473.
[Pawar 1981] Pawar, S.; Schulz, H. The structure of the multienzyme complex of fatty acid oxidation from Escherichia coli (1981), J. Biol. Chem., 256, 3894-3899.
[Imamura 1990] Imamura, S.; Ueda, S.; Mizugaki, M.; Kawaguchi, A. Purification of the multienzyme complex for fatty acid oxidation from Pseudomonas fragi and reconstitution of the fatty acid oxidation system (1990), J. Biochem., 107, 184-189.
[Binstock 1981] Binstock, J.F.; Schulz, H. Fatty acid oxidation complex from Escherichia coli (1981), Methods Enzymol., 71, 403-411.
[Sumegi 1984] Sumegi, B.; Srere, P.A. Binding of the enzymes of fatty acid beta-oxidation and some related enzymes to pig heart inner mitochondrial membrane (1984), J. Biol. Chem., 259, 8748-8752.
[Middleton 1994] Middleton, B. The mitochondrial long-chain trifunctional enzyme: 2-enoyl-CoA hydratase, 3-hydroxyacyl-CoA dehydrogenase and 3-oxoacyl-CoA thiolase (1994), Biochem. Soc. Trans., 22, 427-431.
[Seedorf 1994] Seedorf, U.; Brysch, P.; Engel, T.; Schrage, K.; Assmann, G. Sterol carrier protein x is peroxisomal 3-oxoacyl coenzyme A thiolase with intrinsic sterol carrier and lipid transfer activity (1994), J. Biol. Chem., 269, 21277-21283.
[Erdmann 1994] Erdmann, R.; Kunau, W.H. Purification and immunolocalization of the peroxisomal 3-oxoacyl-CoA thiolase from Saccharomyces cerevisiae (1994), Yeast, 10, 1173-1182.
[Kurihara 1989] Kurihara, T.; Ueda, M.; Tanaka, A. Peroxisomal acetoacetyl-CoA thiolase and 3-ketoacyl-CoA thiolase from an n-alkane-utilizing yeast, Candida tropicalis: purification and characterization (1989), J. Biochem., 106, 474-478.
[Miyazawa 1980] Miyazawa, S.; Osumi, T.; Hashimoto, T. The presence of a new 3-oxoacyl-CoA thiolase in rat liver peroxisomes (1980), Eur. J. Biochem., 103, 589-596.
[Miyazawa 1981] Miyazawa, S.; Furuta, S.; Osumi, T.; Hashimoto, T.; Ui, N. Properties of peroxisomal 3-ketoacyl-CoA thiolase from rat liver (1981), J. Biochem., 90, 511-519.
[Uchida 1992] Uchida, Y.; Izai, K.; Orii, T.; Hashimoto, T. Novel fatty acid beta-oxidation enzymes in rat liver mitochondria. II. Purification and properties of enoyl-coenzyme A (CoA) hydratase/3-hydroxyacyl-CoA dehydrogenase/3-ketoacyl-CoA thiolase trifunctional protein (1992), J. Biol. Chem., 267, 1034-1041.
[Olesen 1997] Olesen, C.; Thomsen, K.K.; Svendsen, I.; Brandt, A. The glyoxysomal 3-ketoacyl-CoA thiolase precursor from Brassica napus has enzymic activity when synthesized in Escherichia coli (1997), FEBS Lett., 412, 138-140.
[Middleton 1975] Middleton, B. 3-Ketoacyl-CoA thiolase of mammalian tissues (1975), Methods Enzymol., 35 B, 128-136.
[Schulz 1981] Schulz, H.; Staack, H. 3-Ketoacyl-Co-A-thiolase with broad chain length specificity from pig heart muscle (1981), Methods Enzymol., 71, 389-403.
[Olowe 1980] Olowe, Y.; Schulz, H. Regulation of thiolases from pig heart. Control of fatty acid oxidation in heart (1980), Eur. J. Biochem., 109, 425-429.
[Li 1988] Li, J.; Schulz, H. 4-Bromo-2-octenoic acid specifically inactivates 3-ketoacyl-CoA thiolase and thereby fatty acid oxidation in rat liver mitochondria (1988), Biochemistry, 27, 5995-6000.
[Carpenter 1992] Carpenter, K.; Pollitt, R.J.; Middleton, B. A unique, membrane-bound, multifunctional enzyme from human liver mitochondria catalysing three steps of fatty acid beta-oxidation (1992), Biochem. Soc. Trans., 21, 35S.
[Staack 1978] Staack, H.; Binstock, J.F.; Schulz, H. Purification and properties of a pig heart thiolase with broad chain length specificity and comparison of thiolases from pig heart and Escherichia coli (1978), J. Biol. Chem., 253, 1827-1831.
[Sato 1992] Sato, S.; Hayashi, M.; Imamura, S.; Ozeki, Y.; Kawaguchi, A. Primary structures of the genes, faoA and faoB, from Pseudomonas fragi B-0771 which encode the two subunits of the HDT multienzyme complex involved in fatty acid beta-oxidation (1992), J. Biochem., 111, 8-15.
[Wrensford 1991] Wrensford, L.V.; Coppola, C.; Anderson, V.E. An acyl-coenzyme A chain length dependent assay for 3-oxoacyl-coenzyme A thiolases employing acetyldithio-coenzyme A (1991), Anal. Biochem., 192, 49-54.
[Frevert 1980] Frevert, J.; Kindl, H. Purification of glyoxysomal acetyl-CoA acyltransferase (1980), Hoppe-Seyler's Z. Physiol. Chem., 361, 537-542.
[Krahling 1981] Krahling, J.B.; Tolbert, N.E. Peroxisomal beta-ketothiolase (1981), Arch. Biochem. Biophys., 209, 100-110.
[O'Brien 1977] O'Brien, W.J.; Frereman, F.E. Evidence for a complex of three beta-oxidation enzymes in Escherichia coli: induction and localization (1977), J. Bacteriol., 132, 532-540.
[Haywood 1988] Haywood, G.H.; Anderson, A.J.; Chu, L.; Dawes, E.A. Characterization of two 3-ketothiolases possessing differing substrate specificities in the polyhydroxyalkanoate synthesizing organism Alcaligenes eutrophus (1988), FEMS Microbiol. Lett., 52, 91-96.
[Oeljeklaus 2002] Oeljeklaus, S.; Fischer, K.; Gerhardt, B. Glyoxysomal acetoacetyl-CoA thiolase and 3-oxoacyl-CoA thiolase from sunflower cotyledons (2002), Planta, 214, 597-607.
[Mathieu 1994] Mathieu, M.; Zeelen, J.P.; Pauptit, R.A.; Erdmann, R.; Kunau, W.H.; Wierenga, R.K. The 2.8 ANG. crystal structure of peroxisomal 3-ketoacyl-CoA thiolase of Saccharomyces cerevisiae: a five-layered alpha,beta,alpha,beta,alpha structure constructed from two core domains of identical topology (1994), Structure, 2, 797-808.
[Mathieu 1997] Mathieu, M.; Modis, Y.; Zeelen, J.P.; Engel, C.K.; Abagyan, R.A.; Ahlberg, A.; Rasmussen, B.; Lamzin, V.S.; Kunau, W.H.; Wierenga, R.K. The 1.8 A crystal structure of the dimeric peroxisomal 3-ketoacyl-CoA thiolase of Saccharomyces cerevisiae: implications for substrate binding and reaction mechanism (1997), J. Mol. Biol., 273, 714-728.
[Antonenkov 1999] Antonenkov, V.D.; Van Veldhoven, P.P.; Waelkens, E.; Mannaerts, G.P. Comparison of the stability and substrate specificity of purified peroxisomal 3-oxoacyl-CoA thiolases A and B from rat liver (1999), Biochim. Biophys. Acta, 1437, 136-141.
[Kanayama 1998] Kanayama, N.; Ueda, M.; Atomi, H.; Tanaka, A. Genetic evaluation of physiological functions of thiolase isoenzymes in the n-alkane-assimilating yeast Candida tropicalis (1998), J. Bacteriol., 180, 690-698.
[Latruffe 1999] Latruffe, N.; Nicolas-Frances, V.; Dasari, V.K.; Osumi, T. Studies on regulation of the peroxisomal beta-oxidation at the 3-ketothiolase step: Dissection of the rat liver thiolase B gene promoter (1999), Adv. Exp. Med. Biol., 466, 253-259.
[Germain 2001] Germain, V.; Rylott, E.L.; Larson, T.R.; Sherson, S.M.; Bechtold, N.; Carde, J.P.; Bryce, J.H.; Graham, I.A.; Smith, S.M. Requirement for 3-ketoacyl-CoA thiolase-2 in peroxisome development, fatty acid beta-oxidation and breakdown of triacylglycerol in lipid bodies of Arabidopsis seedlings (2001), Plant J., 28, 1-12.
[O'Connell 1990] O'Connell, M.A.; Orr, G.; Shapiro, L. Purification and characterization of fatty acid beta-oxidation enzymes from Caulobacter crescentus (1990), J. Bacteriol., 172, 997-1004.
[Kim 2003] Kim, J.H.; Park, A.K.; Cho, W.H.; Oh, S.; Lee, S.I.; Kim, H.Y. A cDNA encoding 3-ketoacyl-CoA thiolase of soybean and its expression in Escherichia coli (2003), Agric. Chem. Biotechnol., 46, 87-91.
[Takeuchi 2004] Takeuchi, H.; Chen, J.H.; Jenkins, J.R.; Bun-Ya, M.; Turner, P.C.; Rees, H.H. Characterization of a sterol carrier protein 2/3-oxoacyl-CoA thiolase from the cotton leafworm (Spodoptera littoralis): a lepidopteran mechanism closer to that in mammals than that in dipterans (2004), Biochem. J., 382, 93-100.
[Chevillard 2004] Chevillard, G.; Clemencet, M.C.; Etienne, P.; Martin, P.; Pineau, T.; Latruffe, N.; Nicolas-Frances, V. Molecular cloning, gene structure and expression profile of two mouse peroxisomal 3-ketoacyl-CoA thiolase genes (2004), BMC Biochem., 5, 3.
[Schiedel 2004] Schiedel, A.C.; Oeljeklaus, S.; Minihan, P.; Dyer, J.H. Cloning, expression, and purification of glyoxysomal 3-oxoacyl-CoA thiolase from sunflower cotyledons (2004), Protein Expr. Purif., 33, 25-33.
[Zeng 2004] Zeng, J.; Li, D. Expression and purification of His-tagged rat mitochondrial 3-ketoacyl-CoA thiolase wild-type and His352 mutant proteins (2004), Protein Expr. Purif., 35, 320-326.
[Yamashita 2006] Yamashita, H.; Itsuki, A.; Kimoto, M.; Hiemori, M.; Tsuji, H. Acetate generation in rat liver mitochondria: acetyl-CoA hydrolase activity is demonstrated by 3-ketoacyl-CoA thiolase (2006), Biochim. Biophys. Acta, 1761, 17-23.
[Ito 2005] Ito, R.; Morita, M.; Takahashi, N.; Shimozawa, N.; Usuda, N.; Imanaka, T.; Ito, M. Identification of Pex5pM, and retarded maturation of 3-ketoacyl-CoA thiolase and acyl-CoA Oxidase in CHO cells expressing mutant Pex5p isoforms (2005), J. Biochem., 138, 781-790.
[Sundaramoorthy 2006] Sundaramoorthy, R.; Micossi, E.; Alphey, M.S.; Germain, V.; Bryce, J.H.; Smith, S.M.; Leonard, G.A.; Hunter, W.N. The crystal structure of a plant 3-ketoacyl-CoA thiolase reveals the potential for redox control of peroxisomal fatty acid beta-oxidation (2006), J. Mol. Biol., 359, 347-357.
[Pantazaki 2005] Pantazaki, A.A.; Ioannou, A.K.; Kyriakidis, D.A. A thermostable beta-ketothiolase of polyhydroxyalkanoates (PHAs) in Thermus thermophilus: purification and biochemical properties (2005), Mol. Cell. Biochem., 269, 27-36.
[Elliott 2006] Elliott, C.E.; Howlett, B.J. Overexpression of a 3-ketoacyl-CoA thiolase in Leptosphaeria maculans causes reduced pathogenicity on Brassica napus (2006), Mol. Plant Microbe Interact., 19, 588-596.
[Fragasso 2007] Fragasso, G.; Spoladore, R.; Cuko, A.; Palloshi, A. Modulation of fatty acids oxidation in heart failure by selective pharmacological inhibition of 3-ketoacyl coenzyme-A thiolase (2007), Curr. Clin. Pharmacol., 2, 190-196.
[Qin 2009] Qin, Y.; Dalen, K.T.; Gustafsson, J.A.; Nebb, H.I. Regulation of hepatic fatty acid elongase 5 by LXRalpha-SREBP-1c (2009), Biochim. Biophys. Acta, 1791, 140-147.
[Green 2010] Green, C.D.; Ozguden-Akkoc, C.G.; Wang, Y.; Jump, D.B.; Olson, L.K. Role of fatty acid elongases in determination of de novo synthesized monounsaturated fatty acid species (2010), J. Lipid Res., 51, 1871-1877.
[Takahashi 2009] Takahashi, T.; Nagase, T.; Sasaki, T.; Nagumo, A.; Shimamura, K.; Miyamoto, Y.; Kitazawa, H.; Kanesaka, M.; Yoshimoto, R.; Aragane, K.; Tokita, S.; Sato, N. Synthesis and evaluation of a novel indoledione class of long chain fatty acid elongase 6 (ELOVL6) inhibitors (2009), J. Med. Chem., 52, 3142-3145.
[Mizutani 2009] Mizutani, T.; Ishikawa, S.; Nagase, T.; Takahashi, H.; Fujimura, T.; Sasaki, T.; Nagumo, A.; Shimamura, K.; Miyamoto, Y.; Kitazawa, H.; Kanesaka, M.; Yoshimoto, R.; Aragane, K.; Tokita, S.; Sato, N. Discovery of novel benzoxazinones as potent and orally active long chain fatty acid elongase 6 inhibitors (2009), J. Med. Chem., 52, 7289-7300.
[Iskandarov 2009] Iskandarov, U.; Khozin-Goldberg, I.; Ofir, R.; Cohen, Z. Cloning and characterization of the 6 polyunsaturated fatty acid elongase from the green microalga Parietochloris incisa (2009), Lipids, 44, 545-554.
[Teufel 2010] Teufel, R.; Mascaraque, V.; Ismail, W.; Voss, M.; Perera, J.; Eisenreich, W.; Haehnel, W.; Fuchs, G. Bacterial phenylalanine and phenylacetate catabolic pathway revealed (2010), Proc. Natl. Acad. Sci. USA, 107, 14390-14395.
[Pye 2010] Pye, V.E.; Christensen, C.E.; Dyer, J.H.; Arent, S.; Henriksen, A. Peroxisomal plant 3-ketoacyl-CoA thiolase structure and activity are regulated by a sensitive redox switch (2010), J. Biol. Chem., 285, 24078-24088.
[Kiema 2014] Kiema, T.R.; Harijan, R.K.; Strozyk, M.; Fukao, T.; Alexson, S.E.; Wierenga, R.K. The crystal structure of human mitochondrial 3-ketoacyl-CoA thiolase (T1): insight into the reaction mechanism of its thiolase and thioesterase activities (2014), Acta Crystallogr. Sect. D, 70, 3212-3225.
[Choi 2019] Choi, S.; Pfleger, J.; Jeon, Y.; Yang, Z.; He, M.; Shin, H.; Sayed, D.; Astrof, S.; Abdellatif, M. Oxoglutarate dehydrogenase and acetyl-CoA acyltransferase 2 selectively associate with H2A.Z-occupied promoters and are required for histone modifications (2019), Biochim. Biophys. Acta, 1862, 194436 .
[Sah-Teli 2020] Sah-Teli, S.; Hynönen, M.; Sulu, R.; Dalwani, S.; Schmitz, W.; Wierenga, R.; Venkatesan, R. Insights into the stability and substrate specificity of the E. coli aerobic beta-oxidation trifunctional enzyme complex (2020), J. Struct. Biol., 210, 107494 .
[Chen 2020] Chen, Y.; Yan, Y.; Wu, T.T.; Zhang, G.L.; Yin, H.; Chen, W.; Wang, S.; Chang, F.; Gou, J.Y. Cloning of wheat keto-acyl thiolase 2B reveals a role of jasmonic acid in grain weight determination (2020), Nat. Commun., 11, 6266.